Organism: Homo sapiens
General function: Involved in acyl-CoA binding
Domains: ACBP (PF00887)

Associated metabolites:
Palmityl-CoA; Heptadecanoyl CoA; Stearoyl-CoA; Eicosanoyl-CoA; Acetyl-CoA; Propionyl-CoA; Butyryl-CoA; Pentanoyl-CoA; Heptanoyl-CoA; Octanoyl-CoA; Nonanoyl-CoA; Decanoyl-CoA (n-C10:0CoA); Undecanoyl-CoA; Lauroyl-CoA; Tetracosanoyl-CoA; Crotonoyl-CoA; Glutaconyl-CoA; trans-2-Hexenoyl-CoA; (2E)-Octenoyl-CoA; (2E)-Decenoyl-CoA; (2E)-Tetradecenoyl-CoA; 3Z-dodecenoyl-CoA; (2E)-Dodecenoyl-CoA; Isobutyryl-CoA; 2-Methylhexanoyl-CoA; Isovaleryl-CoA; Pristanoyl-CoA; 2-Methylbutyryl-CoA; Acrylyl-CoA; (2E)-Hexadecenoyl-CoA; trans-Octadec-2-enoyl-CoA; Hexanoyl-CoA

Gene Ontology:
Function: binding; lipid binding; fatty acid binding; acyl-coa binding

References:
PMID 14702039, PMID 15489334, PMID 19413330, PMID 15164054

Protein: Acyl-CoA-binding domain-containing protein 7 (gene ACBD7, UniProt Q8N6N7, HMDBP11384, locus 10p13)